Regulon: PsrA regulon
Organism: Hahella chejuensis KCTC 2396
Source: RegPrecise 3
Regulator type: Transcription factor
Regulation mode: repressor
Size: 9 genes in 7 operons
Method: comparative genomics reconstruction; positions are relative to the first gene's start codon
Biological process: Fatty acid degradation
Effector: Oleate
Regulator family: TetR
Regulator locus tag: HCH_02677
Regulog: PsrA - Oceanospirillales/Alteromonadales

Regulated operons:
- scp. Site: ATTCAAACAAGCGTTCGATT at -200 (score 5.5). Genes: scp (HCH_02532): Sterol-binding domain protein.
- HCH_05787. Sites: CATAAAACGACTGTTTCAAA at -84 (score 5); TTTCAAACGAATGTTTTAAA at -71 (score 5.9). Genes: HCH_05787: hypothetical protein.
- etfB-etfA. Site: AaaCAAACgttTGTTTGAAT at -402 (score 5.7). Genes: etfB (HCH_03950): Electron transfer flavoprotein, beta subunit; etfA (HCH_03949): Electron transfer flavoprotein, alpha subunit.
- acdH1. Sites: AAGCAAACGTATGTTTCAAA at -135 (score 5.3); TTTCAAACACTTGTTTGATA at -122 (score 5.9). Genes: acdH1 (HCH_05361): Acyl-CoA dehydrogenase (EC 1.3.99.3).
- fadB-fadA. Site: ATTCAAACGAGCGTATGAAT at -141 (score 5.9). Genes: fadB (HCH_04756): Enoyl-CoA hydratase (EC 4.2.1.17) / Delta(3)-cis-delta(2)-trans-enoyl-CoA isomerase (EC 5.3.3.8) / 3-hydroxyacyl-CoA dehydrogenase (EC 1.1.1.35) / 3-hydroxybutyryl-CoA epimerase (EC 5.1.2.3); fadA (HCH_04754): 3-ketoacyl-CoA thiolase (EC 2.3.1.16) @ Acetyl-CoA acetyltransferase (EC 2.3.1.9).
- etfD. Sites: ATTCAAACAAACGTTTGTTT at -246 (score 5.6); AAACAAACGTTTGTTTGAGT at -242 (score 5.2). Genes: etfD (HCH_03954): Electron transfer flavoprotein-ubiquinone oxidoreductase (EC 1.5.5.1).
- psrA. Sites: TATCAAACGTATGTTTCAAA at -54 (score 5.7); TTTCAAACACTTGTTTGGAG at -41 (score 5.4). Genes: psrA (HCH_02677): Predicted transcriptional regulator for fatty acid degradation PsrA, TetR family.
